Reactions recorded in ECMDB (Escherichia coli K-12 MG1655)

PG(18:1(9Z)/18:1(9Z)) + PE(16:0/15:0) => Ethanolamine + CL(15:0cyclo/18:1(9Z)/16:0/18:1(9Z)) (PW_R004037)
PG(16:1(9Z)/16:1(9Z)) + PE(15:0/18:1(9Z)) => Ethanolamine + CL(15:0cyclo/18:1(9Z)/16:1(9Z)/16:1(9Z)) (PW_R004038)
PG(18:1(9Z)/18:1(9Z)) + PE(15:0/16:1(9Z)) => Ethanolamine + CL(15:0cyclo/18:1(9Z)/16:1(9Z)/18:1(9Z)) (PW_R004039)
Water + Maltohexaose => D-Glucose + Maltopentaose (PMID 21988831)
PE(15:0/18:1(9Z)) + PG(15:0/17:0cycw7c) => Ethanolamine + CL(15:0cyclo/18:1(9Z)/17:0cycw7c/15:0cyclo) (PW_R004040)
PG(17:0/17:0) + PE(18:1(9Z)/15:0) => Ethanolamine + CL(15:0cyclo/18:1(9Z)/17:0cycw7c/17:0cycw7c) (PW_R004041)
PE(15:0/17:0cycw7c) + PG(18:1(9Z)/18:1(9Z)) => Ethanolamine + CL(15:0cyclo/18:1(9Z)/17:0cycw7c/18:1(9Z)) (PW_R004042)
PG(18:1(9Z)/18:1(9Z)) + PE(15:0/14:0) => Ethanolamine + CL(15:0cyclo/18:1(9Z)/18:1(9Z)/14:0) (PW_R004043)
PG(18:1(9Z)/18:1(9Z)) + PE(15:0/15:0) => Ethanolamine + CL(15:0cyclo/18:1(9Z)/18:1(9Z)/15:0cyclo) (PW_R004045)
PE(15:0/16:0) + PG(18:1(9Z)/18:1(9Z)) => Ethanolamine + CL(15:0cyclo/18:1(9Z)/18:1(9Z)/16:0) (PW_R004046)
PG(18:1(9Z)/18:1(9Z)) + PE(15:0/16:1(9Z)) => Ethanolamine + CL(15:0cyclo/18:1(9Z)/18:1(9Z)/16:1(9Z)) (PW_R004047)
PG(18:1(9Z)/18:1(9Z)) + PE(15:0/17:0cycw7c) => Ethanolamine + CL(15:0cyclo/18:1(9Z)/18:1(9Z)/17:0cycw7c) (PW_R004048)
PG(18:1(9Z)/18:1(9Z)) + PE(15:0/18:1(9Z)) => Ethanolamine + CL(15:0cyclo/18:1(9Z)/18:1(9Z)/18:1(9Z)) (PW_R004049)
PG(18:1(9Z)/18:1(9Z)) + PE(15:0/19:iso) => Ethanolamine + CL(15:0cyclo/18:1(9Z)/18:1(9Z)/19:0cycv8c) (PW_R004050)
Water + Maltopentaose => D-Glucose + Maltotetraose (PMID 21988831)
PG(15:0/19:iso) + PE(15:0/18:1(9Z)) => Ethanolamine + CL(15:0cyclo/18:1(9Z)/19:0cycv8c/15:0cyclo) (PW_R004051)
PG(18:1(9Z)/18:1(9Z)) + PE(15:0/19:iso) => Ethanolamine + CL(15:0cyclo/18:1(9Z)/19:0cycv8c/18:1(9Z)) (PW_R004052)
PE(19:iso/15:0) + PG(15:0cyclo/14:0(3-OH)) => Ethanolamine + CL(15:0cyclo/19:0cycv8c/14:0/15:0cyclo) (PW_R004055)
PG(19:0cycv8c/19:iso) + PE(15:0cyclo/14:0(3-OH)) => CL(15:0cyclo/19:0cycv8c/14:0/19:0cycv8c) + Ethanolamine (PW_R004058)
PE(19:iso/15:0cyclo) + PG(15:0cyclo/14:0(3-OH)) => Ethanolamine + CL(15:0cyclo/19:0cycv8c/15:0cyclo/14:0) (PW_R004059)
PE(15:0/19:iso) + PG(15:0/17:0cycw7c) => Ethanolamine + CL(15:0cyclo/19:0cycv8c/15:0cyclo/17:0cycw7c) (PW_R004061)
PE(15:0/19:iso) + PG(15:0/19:iso) => Ethanolamine + CL(15:0cyclo/19:0cycv8c/15:0cyclo/19:0cycv8c) (PW_R004062)
PE(15:0/19:iso) + PG(16:0/16:0) => Ethanolamine + CL(15:0cyclo/19:0cycv8c/16:0/16:0) (PW_R004064)
PE(19:iso/19:iso) + PG(15:0/16:1) => Ethanolamine + CL(15:0cyclo/19:0cycv8c/16:0/19:0cycv8c) (PW_R004065)
PG(16:1(9Z)/16:1(9Z)) + PE(15:0/19:iso) => Ethanolamine + CL(15:0cyclo/19:0cycv8c/16:1(9Z)/16:1(9Z)) (PW_R004067)
Decanoyl-ACP (n-C10:0ACP) + Water => acyl carrier protein + Decanoate (N-C10:0) + Hydrogen ion (PMID 21988831)
PE(19:iso/19:iso) + PG(15:0/16:1) => Ethanolamine + CL(15:0cyclo/19:0cycv8c/16:1(9Z)/19:0cycv8c) (PW_R004068)
PE(15:0/17:0cycw7c) + PG(15:0/19:iso) => Ethanolamine + CL(15:0cyclo/19:0cycv8c/17:0cycw7c/15:0cyclo) (PW_R004069)
PE(15:0/19:iso) + PG(15:0/17:0cycw7c) => Ethanolamine + CL(15:0cyclo/19:0cycv8c/17:0cycw7c/15:0cyclo) (PW_R004070)
PG(17:0/19:0) + PE(15:0/17:0cycw7c) => Ethanolamine + CL(15:0cyclo/19:0cycv8c/17:0cycw7c/17:0cycw7c) (PW_R004071)
PE(15:0/19:iso) + PG(18:1(9Z)/18:1(9Z)) => Ethanolamine + CL(15:0cyclo/19:0cycv8c/18:1(9Z)/18:1(9Z)) (PW_R004072)
PE(18:1(9Z)/15:0) + PG(19:0cycv8c/19:iso) => Ethanolamine + CL(15:0cyclo/19:0cycv8c/18:1(9Z)/19:0cycv8c) (PW_R004074)
PE(15:0cyclo/14:0(3-OH)) + PG(19:0cycv8c/19:iso) => Ethanolamine + CL(15:0cyclo/19:0cycv8c/19:0cycv8c/14:0) (PW_R004078)
PE(15:0/19:iso) + PG(15:0/19:iso) => Ethanolamine + CL(15:0cyclo/19:0cycv8c/19:0cycv8c/15:0cyclo) (PW_R004079)
PE(19:iso/19:iso) + PG(15:0/16:1) => Ethanolamine + CL(15:0cyclo/19:0cycv8c/19:0cycv8c/16:0) (PW_R004080)
PG(15:0/16:1) + PE(19:iso/19:iso) => Ethanolamine + CL(15:0cyclo/19:0cycv8c/19:0cycv8c/16:1(9Z)) (PW_R004081)
Dodecanoyl-ACP (n-C12:0ACP) + Water => acyl carrier protein + Dodecanoate (N-C12:0) + Hydrogen ion (PMID 21988831)
PG(15:0/19:iso) + PE(18:1(9Z)/19:iso) => Ethanolamine + CL(15:0cyclo/19:0cycv8c/19:0cycv8c/18:1(9Z)) (PW_R004084)
PE(19:iso/19:iso) + PG(15:0/19:iso) => Ethanolamine + CL(15:0cyclo/19:0cycv8c/19:0cycv8c/19:0cycv8c) (PW_R004085)
PG(14:0/14:0) + PE(14:0/16:0) => Ethanolamine + CL(16:0/14:0/14:0/14:0) (PW_R004086)
PG(14:0/16:0) + PE(14:0/16:0) => Ethanolamine + CL(16:0/14:0/14:0/16:0) (PW_R004088)
PE(14:0/16:1(9Z)) + PG(14:0/16:0) => Ethanolamine + CL(16:0/14:0/14:0/16:1(9Z)) (PW_R004089)
PG(14:0/16:0) + PE(14:0/18:1(9Z)) => Ethanolamine + CL(16:0/14:0/14:0/18:1(9Z)) (PW_R004090)
PE(16:0/19:0cycw8c) + PG(14:0/14:0) => Ethanolamine + CL(16:0/14:0/14:0/19:0cycv8c) (PW_R004091)
PE(14:0/16:0) + PG(14:0/16:0) => Ethanolamine + CL(16:0/14:0/16:0/14:0) (PW_R004092)
PG(14:0/16:0) + PE(14:0/16:1(9Z)) => Ethanolamine + CL(16:0/14:0/16:1(9Z)/14:0) (PW_R004094)
PE(16:1(9Z)/16:1(9Z)) + PG(14:0/16:0) => Ethanolamine + CL(16:0/14:0/16:1(9Z)/16:1(9Z)) (PW_R004095)
Water + cis-hexadec-9-enoyl-[acyl-carrier protein] (n-C16:1) => acyl carrier protein + Hydrogen ion + Hexadecenoate (n-C16:1) (PMID 21988831)
PE(17:0cycw7c/17:0cycw7c) + PG(14:0/16:0) => Ethanolamine + CL(16:0/14:0/17:0cycw7c/17:0cycw7c) (PW_R004096)
PE(16:0/18:1(9Z)) + PG(14:0/14:0) => Ethanolamine + CL(16:0/14:0/18:1(9Z)/14:0) (PW_R004097)
PG(18:1(9Z)/18:1(9Z)) + PE(14:0/16:0) => Ethanolamine + CL(16:0/14:0/18:1(9Z)/18:1(9Z)) (PW_R004101)
PE(16:0/19:0cycw8c) + PG(14:0/14:0) => CL(16:0/14:0/19:0cycv8c/14:0) + Ethanolamine (PW_R004103)
PE(19:iso/19:iso) + PG(14:0/16:0) => Ethanolamine + CL(16:0/14:0/19:0cycv8c/19:0cycv8c) (PW_R004105)
PG(15:0/16:1) + PE(15:0cyclo/14:0(3-OH)) => Ethanolamine + CL(16:0/15:0cyclo/14:0/15:0cyclo) (PW_R004106)
PE(15:0cyclo/14:0(3-OH)) + PG(15:0/16:1) => Ethanolamine + CL(16:0/15:0cyclo/15:0cyclo/14:0) (PW_R004107)
PG(15:0/16:1) + PE(16:0/15:0) => Ethanolamine + CL(16:0/15:0cyclo/15:0cyclo/16:1(9Z)) (PW_R004108)
PG(15:0/16:1) + PE(15:0/17:0cycw7c) => Ethanolamine + CL(16:0/15:0cyclo/15:0cyclo/17:0cycw7c) (PW_R004111)
PG(15:0/16:1) + PE(15:0/18:1(9Z)) => Ethanolamine + CL(16:0/15:0cyclo/15:0cyclo/18:1(9Z)) (PW_R004113)
Water + cis-tetradec-7-enoyl-[acyl-carrier protein] (n-C14:1) => acyl carrier protein + Hydrogen ion + Tetradecenoate (N-C14:1) (PMID 21988831)
PG(15:0/16:1) + PE(15:0/19:iso) => Ethanolamine + CL(16:0/15:0cyclo/15:0cyclo/19:0cycv8c) (PW_R004114)